SLC5A5: innate immunity interactions
Curated in InnateDB. Organism: Homo sapiens.

ERBB2IP physically interacts with SLC5A5 (physical interaction). peptide array, PMID 15123239; unspecified method, PMID 15123239